Organism: Homo sapiens

Regulation collected from pathway and interaction resources:
1. FOXP3 (Forkhead box protein P3) regulates transcription of [this gene product] [HTRIdb; PMID 20554955]

Intercellular roles and location: intracellular

Target: SNX16
Identifier: P57768
Protein name: Sorting nexin-16